KAT5 autoacetylation and deacetylation by HDAC3 and SIRT1 (Human)
Organism: Homo sapiens
Type: Gene Ontology causal activity model

Activities:
1. protein lysine deacetylase activity, enabled by HDAC3 [direct assay: PMID 25301942]
   input: KAT5 [PMID 25301942]
   part of: DNA repair-dependent chromatin remodeling [PMID 25301942]
   directly negatively regulates (-) step 3 (KAT5 protein-lysine-acetyltransferase activity)

2. NAD-dependent protein lysine deacetylase activity, enabled by SIRT1 [direct assay: PMID 20100829]
   input: KAT5 [PMID 20100829]
   part of: DNA repair-dependent chromatin remodeling [PMID 20100829]
   directly negatively regulates (-) step 3 (KAT5 protein-lysine-acetyltransferase activity) [direct assay: PMID 20100829]

3. protein-lysine-acetyltransferase activity, enabled by KAT5 [direct assay: PMID 25301942]
   input: KAT5 [PMID 25301942]
   occurs in: nucleus [PMID 25301942]
   part of: DNA repair-dependent chromatin remodeling [PMID 25301942]
   directly positively regulates (+) step 4 (KAT5 histone acetyltransferase activity) [direct assay: PMID 20100829, PMID 25301942]

4. histone acetyltransferase activity, enabled by KAT5 [direct assay: PMID 25301942]
   occurs in: nucleus [PMID 25301942]
   part of: DNA repair-dependent chromatin remodeling [PMID 25301942]

Gene products: HDAC3, KAT5, SIRT1